A KEGG ortholog group

## Pathways
Wnt signaling pathway (map04310)
Hedgehog signaling pathway (map04340)
Hedgehog signaling pathway - fly (map04341)
Cadherin signaling (map04519)
Alzheimer disease (map05010)
Pathways of neurodegeneration - multiple diseases (map05022)
Human papillomavirus infection (map05165)
Breast cancer (map05224)
Hepatocellular carcinoma (map05225)
Gastric cancer (map05226)

## Functional classification
KEGG Orthology (KO) > Brite Hierarchies > Protein families: metabolism > Protein kinases
Enzymes > 2. Transferases > 2.7  Transferring phosphorus-containing groups > 2.7.11  Protein-serine/threonine kinases > 2.7.11.1  non-specific serine/threonine protein kinase
Protein kinases > Serine/threonine kinases: CK1 group > CK1 family [OT]

Name of this ortholog: casein kinase 1, alpha
KEGG ortholog K08957
Symbol: CSNK1A
EC: 2.7.11.1

## Genes in model organisms
Homo sapiens (human): CSNK1A1L, CSNK1A1
Mus musculus (house mouse): Csnk1a1
Drosophila melanogaster (fruit fly): CG12147, CkIalpha, CG2577, CG7094
Caenorhabditis elegans (nematode): kin-19
Rattus norvegicus (rat): Csnk1a1
Danio rerio (zebrafish): csnk1a1

## References
Fish KJ et al. Isolation and characterization of human casein kinase I epsilon (CKI), a novel member of the CKI gene family. J Biol Chem 270:14875-83 (1995) PMID:7797465
Price MA. CKI, there's more than one: casein kinase I family members in Wnt and Hedgehog signaling. Genes Dev 20:399-410 (2006) doi:10.1101/gad.1394306
